DYNLT3 (dynein, light chain, Tctex-type 3)
Signalling relations curated in SPIKE. Organism: Homo sapiens.

Interacts with: VDAC1 (IP) [PMID 16189514]; DYNC1I2 (IP) [PMID 16189514]; TESC (Y2H) [PMID 16189514, 17145710]; DYNLT3 (Y2H) [PMID 16189514]; DYNLT3 (Y2H) [PMID 16189514]; PVR (IP) [PMID 16189514]